Regulon: AnsR regulon
Organism: Bacillus cereus ATCC 14579
Source: RegPrecise 3
Regulator type: Transcription factor
Regulation mode: repressor (activator)
Size: 3 genes in 2 operons
Method: comparative genomics reconstruction; positions are relative to the first gene's start codon
Biological process: Asparagine degradation
Effector: Asparagine
Regulator family: XRE
Regulator locus tag: BC3095
Regulog: AnsR - Bacillales

Regulated operons:
- ansR. Site: TTCGCGT-(0)-AATGCGT at -148 (score -1.6). Genes: ansR (BC3095): Transcriptional regulator of asparagine degradation, Xre family.
- ansA-ansB. Site: ACGCATT-(0)-ACGCGAA at -50 (score 6.8). Genes: ansA (BC3094): L-asparaginase (EC 3.5.1.1); ansB (BC3093): Aspartate ammonia-lyase (EC 4.3.1.1).
